Acyl-CoA-dependent and acyl-CoA-independent pathways for TAG biosynthesis in plants
Compartmentation of Triacylglycerol Accumulation in Plants. Kent D. Chapman, et al. J Biol Chem. 2012 Jan 20;287(4):2288-2294. PMC3268389, F2

Schematic representation of acyl-CoA-dependent and acyl-CoA-independent pathways for TAG biosynthesis in plants. The Kennedy pathway involving acyl-CoA-dependent acyltransferases (GPAT, LPAT, and DGAT) includes an intervening PA intermediate that is hydrolyzed by PAP to form DAG. Two DGAT classes operate in plant TAG synthesis, and the relative contribution may be dependent upon the plant species and the specific types of FAs stored in TAG. Labeling studies of soybeans indicate that much of the newly synthesized FA supplied from the plastids rapidly enters an acyl-CoA pool that is incorporated into PC by acyl-editing reactions presumably via LPCAT. Acyl groups are desaturated or modified (e.g. hydroxylation) while esterified to PC and then released back to the acyl-CoA pool, where they may co-mingle with newly synthesized acyl-CoAs and are incorporated into glycerolipids by Kennedy pathway enzymes on a slower time course. The rapidly labeled PC pool is used to generate DAG (and vice versa) via PDCT (or CPT). TAG also can be synthesized from DAG and PC by PDAT, yielding lyso-PC, which can be reacylated to form PC. Net synthesis of PC from DAG is accomplished by CPT. PC can be hydrolyzed to PA by phospholipase D (PLD) or to DAG by phospholipase C (PLC; not shown) for TAG synthesis. This diagram does not account for separate pools of intermediates, which are likely. The relative contribution and combination of these alternative pathways to the overall flux to TAG in plants are tissue- and species-specific. Cho, choline; LPA, lysophosphatidic acid; LPC, lyso-PC; PLA, phospholipase A.
